S-adenosyl-L-methionine biosynthesis in Archaeoglobus fulgidus (strain ATCC 49558 / DSM 4304 / JCM 9628 / NBRC 100126 / VC-16)

Class: Amino-acid biosynthesis

Sub-pathway: S-adenosyl-L-methionine from L-methionine
Step 1 of 1: S-adenosylmethionine synthase, gene mat (AF_0050), UniProt O30186, EC 2.5.1.6
  L-methionine + ATP + H2O = S-adenosyl-L-methionine + phosphate + diphosphate [RHEA:21080]
  Cofactors: Mg(2+)
  Function: Catalyzes the formation of S-adenosylmethionine from methionine and ATP.
